Curated chemical-gene interactions, Comparative Toxicogenomics Database
Organism: organism not stated

The compound affects the expression of:
- BAX, BCL2, CASP3, TP53 (PMID 15956816)

The compound results in decreased activity of protein:
- ACHE (PMID 15956816)

The compound results in increased metabolism of protein:
- APP (PMID 23123250)

Compound: huperzine A (MeSH C050426)
